Ortholog: peptidoglycan recognition protein SD
KEGG ortholog K24097
Symbol: PGRP-SD

[Pathways]
- Toll and Imd signaling pathway (map04624)

[Genes in model organisms]
- Drosophila melanogaster (fruit fly): PGRP-SD

[Cross-references]
- GO: 0042834

[References]
- Iatsenko I et al. PGRP-SD, an Extracellular Pattern-Recognition Receptor, Enhances Peptidoglycan-Mediated Activation of the Drosophila Imd Pathway. Immunity 45:1013-1023 (2016) doi:10.1016/j.immuni.2016.10.029
